Reaction: an osmoregulated periplasmic glucan with phosphoglycerol substituent (MNXM148066) + a 1,2-diacyl-sn-glycerol (MNXM738562) = an osmoregulated periplasmic glucan (MNXM65889) + phosphatidylglycerol 12:0 (MNXM730279)
Not balanced or not checked.

The same reaction in each source database:
- MetaCyc: a phosphatidylglycerol + an osmoregulated periplasmic glucan <=> an osmoregulated periplasmic glucan with phosphoglycerol substituent + a 1,2-diacyl-sn-glycerol + H+

Names: phosphatidylglycerol--membrane-oligosaccharide glycerophosphotransferase
EC numbers: 2.7.8.20 (phosphatidylglycerol--membrane-oligosaccharide glycerophosphotransferase)
Source identifiers: MetaCyc PGLYCEROLTRANSI-RXN
MetaNetX MNXR116117
